A lipid-related gene of Saccharomyces cerevisiae S288c (LIPID MAPS Proteome Database).

Similarity: Contains 1 CRAL-TRIO domain. {ECO:0000255 PROSITE- ProRule:PRU00056}.
GO function: phosphatidylcholine binding (IDA); phosphatidylinositol binding (IDA)
GO component: nucleus (IDA)
Domains: CRAL-TRIO domain; CRAL/TRIO, N-terminal domain

This is YKL091C, phosphatidylinositol/phosphatidylcholine-binding protein (Saccharomyces cerevisiae S288c).